Reaction catalysed:
- kojibiose + H2O = beta-D-glucose + D-glucose
Rhea reactions: kojibiose + H2O = beta-D-glucose + D-glucose (RHEA:69611)

Swiss-Prot proteins (2 in 2 organisms):
- Flavobacterium johnsoniae (strain ATCC 17061 / DSM 2064 / JCM 8514 / BCRC 14874 / CCUG 350202 / NBRC 14942 / NCIMB 11054 / UW101) (Cytophaga johnsonae): Fjoh_4428 (A5FBJ5)
- Mucilaginibacter mallensis: SAMN05216490_2434 (A0A1H1XG33)

This is EC 3.2.1.216, kojibiose hydrolase.
Other names: kojibiase
Class: Hydrolases (EC 3.-.-.-) > Glycosylases (EC 3.2.-.-) > Glycosidases, i.e. enzymes hydrolyzing O- and S-glycosyl compounds (EC 3.2.1.-)
Comments:
- The enzyme, characterized from the bacteria Flavobacterium johnsoniae and Mucilaginibacter mallensis, uses anomer-inverting mechanism to release beta-glucose from the non-reducing ends of kojibiose and alpha-1,2-oligoglucans with a higher degree of polymerization.
